Candidate Homo sapiens genes, from OCR of the figure and alias matching: CR2, IRS1, FRS2, GRB2, BAD

Caption: (Left panel) Wild type signaling. NGF (green cartoon) promotes TrkA (blue cartoon) signaling mediated by phosphorylation of intracellular tyrosine residues (dark blue boxes). Phosphorylated Y496 forms an adaptor binding site that couple mitogen-activated protein kinases (MAPKs) and phosphoinositide 3-kinase (PI3K) signaling pathways, activating transcription of genes related to neuronal differentiation and survival, respectively. Phosphorylation of Y791 activates phospholipase Cγ1 (PLCγ1) pathway, that mediates neuronal differentiation and synaptic plasticity via PKC and Ca+2 cytosolic release, respectively. Autophosphorylation of residues Y676, Y680 and Y681 mediates TrKA kinase activity and modulates Y496 and Y791 signaling. (Right panel) R221W mutant signaling. R221W mutation (orange spheres in NGF cartoon) incapacitates the induction of Y791 signaling pathway, impairing neuronal differentiation and synaptic plasticity, that results in the insensitivity to pain, heat and cold in HSAN5.
Paper: Unveiling functional motions based on point mutations in biased signaling systems: A normal mode study on nerve growth factor bound to TrkA. Pedro Túlio Resende-Lara, et al. PLoS One. 2020;15(6):e0231542. PMC7272051, F3
Pathway figure: Unveiling functional motions based on point mutations in biased signaling systems: A normal mode study on nerve growth factor bound to TrkA
